IDH3B: innate immunity interactions
Curated in InnateDB. Organism: Homo sapiens.

- ADRB2 interacts with IDH3B (physical association). coimmunoprecipitation, epithelial cell, embryonic kidney cell line, PMID 23798571; affinity chromatography technology, PMID 23798571